Protective mechanism of SalB against myocardial infarction (MI)
Salvianolic acid B: a promising cardioprotective agent. Yingchun Shao, et al. Front Immunol. 2025 Nov 21;16(NA). PMC12678144, F3

Protective mechanism of SalB against myocardial infarction (MI). It can play a significant myocardial protective role in MI by regulating Nrf2/ferroptosis, MMP9/α-SMA, BNIP3/caspase3, PI3K/AKT, ATG5/autophagy signaling pathways

Automatic matches of the figure's words to Homo sapiens gene names (unchecked): SLC7A11, FTH1, GPX4, SLC3A2, MMP9, ATG5, BNIP3, CS
